Possible Homo sapiens genes, matched automatically to the figure's text: CXCL5, CXCL6, CXCL11, CXCL8, CXCL12, PF4, PPBP, CAMK1D, CAMK1G, CXCL9, CXCL3, CXCL14, ICAM1, CAMK4, NFKB1, CXCL2, CHUK, CXCL10, CAMK1, CAMK2G, CAMK2B, CD44, MAP2K2, IKBKB, IKBKG, CAMK2A, CDK9, MAP2K1, CXCL13, CXCL1, CAMK2D

Caption: E. coli K1 infection triggers IbeA-dependent activation of the vimentin signaling pathway at the host cell membrane. IbeA binds to its receptor Vim and co-receptor PSF that interact with α7n nAChR through lipid rafts. These communications trigger phosphorylation of signaling proteins (e.g., Vim, TAK1), which in turn activates the nuclear factor-kappaB (NF-κB) pathways via activation of the IκB kinase (IKK) complex. NF-κB activation resulted to the nuclear translocation of NF-κB, which induces the production of cytokines, chemokines, and others proinflammatory molecules in response to bacterial stimuli.
Paper: Vimentin, a Novel NF-κB Regulator, Is Required for Meningitic Escherichia coli K1-Induced Pathogen Invasion and PMN Transmigration across the Blood-Brain Barrier. Sheng-He Huang, et al. PLoS One. 2016;11(9):e0162641. PMC5033352, Fig 7
Pathway figure: Vimentin, a Novel NFKB Regulator, Is Required for Meningitic Escherichia coli K1-Induced Pathogen Invasion and PMN Transmigration across the Blood-Brain Barrier
